UDP-N-acetyl-alpha-D-glucosamine biosynthesis in Bacillus cereus (strain B4264)

Class: Nucleotide-sugar biosynthesis

Sub-pathway: N-acetyl-alpha-D-glucosamine 1-phosphate from alpha-D-glucosamine 6-phosphate (route II)
Step 2 of 2: Bifunctional protein GlmU, gene glmU (BCB4264_A0054), UniProt B7HIL7, EC 2.7.7.23, 2.3.1.157
  alpha-D-glucosamine 1-phosphate + acetyl-CoA = N-acetyl-alpha-D-glucosamine 1-phosphate + CoA + H(+) [RHEA:13725]
  N-acetyl-alpha-D-glucosamine 1-phosphate + UTP + H(+) = UDP-N-acetyl-alpha-D-glucosamine + diphosphate [RHEA:13509]
  Cofactors: Mg(2+)
  Location: Cytoplasm
  Function: Catalyzes the last two sequential reactions in the de novo biosynthetic pathway for UDP-N-acetylglucosamine (UDP-GlcNAc). The C-terminal domain catalyzes the transfer of acetyl group from acetyl coenzyme A to glucosamine-1-phosphate (GlcN-1-P) to produce N-acetylglucosamine-1-phosphate (GlcNAc-1-P), which is converted into UDP-GlcNAc by the transfer of uridine 5-monophosphate (from uridine 5-triphosphate), a reaction catalyzed by the N-terminal domain.
  Evidence for the pathway: by sequence model

Sub-pathway: UDP-N-acetyl-alpha-D-glucosamine from N-acetyl-alpha-D-glucosamine 1-phosphate
Step 1 of 1: Bifunctional protein GlmU, gene glmU (BCB4264_A0054), UniProt B7HIL7, EC 2.7.7.23, 2.3.1.157
  alpha-D-glucosamine 1-phosphate + acetyl-CoA = N-acetyl-alpha-D-glucosamine 1-phosphate + CoA + H(+) [RHEA:13725]
  N-acetyl-alpha-D-glucosamine 1-phosphate + UTP + H(+) = UDP-N-acetyl-alpha-D-glucosamine + diphosphate [RHEA:13509]
  Cofactors: Mg(2+)
  Location: Cytoplasm
  Evidence for the pathway: by sequence model
